SH3RF2 protein (gene SH3RF2, UniProt A4IFR5, BMDBP02313)

Organism: Bos taurus
Type: enzyme
General function: Involved in protein binding

Associated metabolites:
Zinc